Reaction: 1-O-(trans-sinapoyl)-beta-D-glucose (MNXM1106720) + anthocyanin A8 (MNXM1370039) = D-glucose (MNXM1364061) + anthocyanin A11 (MNXM1371296)
Mass and charge balanced.
Compounds:
- 1-O-(trans-sinapoyl)-beta-D-glucose (MNXM1106720; chebi:16546), C17H22O10, charge 0, SMILES COC1=CC(/C=C/C(=O)O[C@@H]2O[C@H](CO)[C@@H](O)[C@H](O)[C@H]2O)=CC(OC)=C1O
- anthocyanin A8 (MNXM1370039; chebi:72650), C50H55O30, charge -1, SMILES O=C([O-])CC(=O)OC[C@H]1O[C@@H](OC2=CC([O-])=CC3=[O+]C(C4=CC(O)=C(O)C=C4)=C(O[C@@H]4O[C@H](COC(=O)/C=C/C5=CC=C(O[C@@H]6O[C@H](CO)[C@@H](O)[C@H](O)[C@H]6O)C=C5)[C@@H](O)[C@H](O)[C@H]4O[C@@H]4OC[C@@H](O)[C@H](O)[C@H]4O)C=C23)[C@H](O)[C@@H](O)[C@@H]1O
- D-glucose (MNXM1364061; chebi:4167), C6H12O6, charge 0, SMILES OC[C@H]1OC(O)[C@H](O)[C@@H](O)[C@@H]1O
- anthocyanin A11 (MNXM1371296; chebi:72649), C61H65O34, charge -1, SMILES COC1=CC(/C=C/C(=O)O[C@H]2[C@H](O[C@H]3[C@H](OC4=C(C5=CC(O)=C(O)C=C5)[O+]=C5C=C([O-])C=C(O[C@@H]6O[C@H](COC(=O)CC(=O)[O-])[C@@H](O)[C@H](O)[C@H]6O)C5=C4)O[C@H](COC(=O)/C=C/C4=CC=C(O[C@@H]5O[C@H](CO)[C@@H](O)[C@H](O)[C@H]5O)C=C4)[C@@H](O)[C@@H]3O)OC[C@@H](O)[C@@H]2O)=CC(OC)=C1O

The same reaction in each source database:
- MetaCyc: 1-O-sinapoyl-beta-D-glucose + cyanidin 3-O-[6-O-(4-O-beta-D-glucosyl-p-coumaroyl)-2-O-(beta-D-xylosyl)-beta-D-glucosyl]-5-O-(6-O-malonyl-beta-D-glucoside) => arabidopsis anthocyanin A11 + D-glucopyranose
- Rhea: anthocyanin A8 + 1-O-(trans-sinapoyl)-beta-D-glucose = anthocyanin A11 + D-glucose

Names: sinapoyl-beta-D-glucose:anthocyanin sinapoyltransferase
EC numbers: 2.3.1.al; 2.3.1.n12 (sinapoyl-beta-D-glucose:anthocyanin sinapoyltransferase)
Source identifiers: MetaCyc RXN-14355, Rhea 35579
MetaNetX MNXR197566
